Lanosterol synthase (gene LSS, UniProt P84466, BMDBP00804)

Organism: Bos taurus
Type: enzyme
EC: 5.4.99.7
General function: Translation, ribosomal structure and biogenesis
Specific function: Catalyzes the cyclization of (S)-2,3 oxidosqualene to lanosterol, a reaction that forms the sterol nucleus. Through the production of lanosterol may regulate lens protein aggregation and increase transparency.

Pathways
Lanosterol biosynthesis; Lanosterol from farnesyl diphosphate: step 3/3; Terpene metabolism

Associated metabolites
(S)-2,3-Epoxysqualene; Lanosterin